Simplified overview of the CD28, PD-1, and TCR signaling pathways in T cells
The Role of GSK-3 in Cancer Immunotherapy: GSK-3 Inhibitors as a New Frontier in Cancer Treatment. Giuseppa Augello, et al. Cells. 2020 Jun;9(6):1427. PMC7348946, F3

A simplified overview of the CD28, PD-1, and TCR signaling pathways in T cells. Upon the binding of PD-1 with its specific ligand, SHP2 is recruited to specific sites of the ITSM motif of PD-1’s cytoplasmic tail. SHP2 dephosphorylates CD28, thus preventing recruitment of PI3K and activation of the AKT signaling pathway, leading to a reduction in T cell proliferation and activation. In the presence of anti-PD-1 MoAbs, SHP2 is sequestered by PD-1, thus allowing CD28 phosphorylation and recruitment of PI3K, which leads to GSK-3β inhibition via AKT signaling. Inhibition of GSK-3β promotes the transcription of Lag3 (LAG-3) and Tbx21 (T-bet). T-bet expression inhibits transcription of Pdcd1 (PD-1). TCR-specific stimulation leads to the inactivation of GSK-3β.

Text mining of the figure suggests these Homo sapiens genes: CD80, CD86, CD28, LAG3, TBX21
